Compound: N-Cyclopropylammelide
KEGG compound C14149
Also called: 2,4-Dihydroxy-6-(cyclopropylamino)-1,3,5-triazine

[Properties]
- Formula: C6H8N4O2
- Exact mass: 168.0647
- Mol weight: 168.15

[Reactions]
- N-Cyclopropylammeline + H2O <=> N-Cyclopropylammelide + Ammonia (R06971, EC 3.5.4.-)
- N-Cyclopropylammelide + H2O <=> Cyanuric acid + Cyclopropylamine (R06972, EC 3.5.4.-)

[Pathways]
- Atrazine degradation (map00791)
- Microbial metabolism in diverse environments (map01120)

[Cross-references]
- PubChem: 7846961
- ChEBI: 21695
- J-GLOBAL: J2.788.070C
